MNXR185646: reaction in the MetaNetX namespace

Reaction: nitrite (MNXM107) + 2,4-dinitrophenol hydride sigma-complex (MNXM819946) = 2,4,6-trinitrophenol dihydride-Meisenheimer complex, aci-nitro form (MNXM1107648)
Mass and charge balanced.
Compounds:
- nitrite (MNXM107; chebi:16301), NO2, charge -1, SMILES O=N[O-]
- 2,4-dinitrophenol hydride sigma-complex (MNXM819946; seedM:cpd34624), C6H6N2O5, charge 0, SMILES O=C1C=C/C(=[N+](\[O-])O)C/C1=[N+](/[O-])O
- 2,4,6-trinitrophenol dihydride-Meisenheimer complex, aci-nitro form (MNXM1107648; seedM:cpd35174), C6H6N3O7, charge -1, SMILES O=C1/C(=[N+](\[O-])O)C[C-]([N+](=O)[O-])C/C1=[N+](/[O-])O

The same reaction in each source database:
- ModelSEED rxn44291: H+ + 2,4,6-trinitrophenol dihydride-Meisenheimer complex, aci-nitro form = Nitrite + 2,4-dinitrophenol hydride sigma-complex
